A human gene variant entry

Variations:
- mutations; OmimVar: 613878

Networks:
- Coagulation cascade (nt06514)

Diseases:
- Myocardial infarction (H01730)
- Factor VII deficiency (H02256)

The variant described above: F7 mutation
KEGG variant 2155v1, Homo sapiens
Type: Loss of function
Gene: F7  coagulation factor VII

References:
- Napolitano M et al. Factor VII Deficiency: Clinical Phenotype, Genotype and Therapy. J Clin Med 6:E38 (2017) PMID:28350321
- Girelli D et al. Polymorphisms in the factor VII gene and the risk of myocardial infarction in patients with coronary artery disease. N Engl J Med 343:774-80 (2000) PMID:10984565
